Atp6v1a (ATPase, H+ transporting, lysosomal V1 subunit A)
Mus musculus, PhosphoSitePlus regulatory sites

Protein type: EC 3.6.3.14; Energy Metabolism - oxidative phosphorylation; Hydrolase
UniProt: P50516

Modified sites with a known effect (2):
- S175 phosphorylation: LPPRNRGsVTYIAPP | domain ATP-synt_ab_Xtn | function: intracellular localization; enzymatic activity, induced | process: cell motility, induced | note: ATP6V1A subunit expression at the leading edge, extracellular acidification | PMID 20525692; 26911844
- S384 phosphorylation: YLGARLAsFYERAGR | domain ATP-synt_ab | function: intracellular localization | note: apical plasma membrane localization in kidney 549 intercalated cells | PMID 23863464
